Reaction pattern (SMIRKS) and its reactant and product patterns
[#8-]-[#7+](=O)-[#7:2]-1-[#6:1]([H])([H])-[#7:7]=[#6:8]([H])-[#7:9](-[#6:6]([H])([H])-1)-[#7+:10](-[#8-:12])=[O:11]
[#8-:12]-[#7+:10](=[O:11])-[#7:9]-1-[#6:6]([H])([H])-[#7:2]=[#6:1]([H])-[#7:7]=[#6:8]([H])-1

Rule Hexahydro-1,3,5-trinitro-1,3,5-triazine + 1,3-Dinitro-1,2,3,4-tetrahydro-1,3,5-triazine > 1,3-Dinitro-1,2,3,4-tetrahydro-1,3,5-triazine + 1-Nitro-1,2-dihydro-1,3,5-triazine: [#8-]-[#7+](=O)-[#7:2]-1-[#6:1]([H])([H])-[#7:7]=[#6:8]([H])-[#7:9](-[#6:6]([H])([H])-1)-[#7+:10](-[#8-:12])=[O:11]>>[#8-:12]-[#7+:10](=[O:11])-[#7:9]-1-[#6:6]([H])([H])-[#7:2]=[#6:1]([H])-[#7:7]=[#6:8]([H])-1